Candidate Homo sapiens genes, from OCR of the figure and alias matching: APOE, LDLR, SDC2

Caption: Schematic illustration of the hepatic uptake of the LNPs via the ApoE-HSPG-LDLR pathway and the GalNAc-ASGPR pathway.Regarding the former pathway, the blood clearance rate is rapid due to ApoE-mediated binding to hepatic HSPGs, resulting in accumulation in the space of Disse. After this accumulation, the LNPs are taken up by hepatocytes. Regarding the latter pathway, the LNPs are gradually cleared from the blood circulation and are taken up by hepatocytes in a sequential manner. ApoE; apolipoprotein E, ASGPR; asialoglycoprotein receptor, GalNAc; N-acetyl-D-galactosamine, HSPG; heparan sulfate proteoglycan, LDLR; low density lipoprotein receptor, LNP; lipid nanoparticle, LSEC; liver sinusoidal endothelial cell. This figure is reprinted from [] with permission from Elsevier.
Paper: Evolution of drug delivery system from viewpoint of controlled intracellular trafficking and selective tissue targeting toward future nanomedicine. Yuma Yamada, et al. J Control Release. 2020 Nov 10;327:533-545. PMC7477636, Fig. 1
Pathway figure: Evolution of drug delivery system from viewpoint of controlled intracellular trafficking and selective tissue targeting toward future nanomedicine
